4-(4-(2,4-dioxothiazolidin-5-ylidenemethyl)-2-methoxyphenoxy)-3-trifluoromethylbenzonitrile
Mus musculus, Comparative Toxicogenomics Database, MeSH C575631

4-(4-(2,4-dioxothiazolidin-5-ylidenemethyl)-2-methoxyphenoxy)-3-trifluoromethylbenzonitrile affects the expression of mRNA:
- Acadm, Acot3, Acox1, Acsl1, Acsl5, Adipoq, Akr1b7, Akr1c18, Apoa1, Apoa4, Apoc2, Apoc3, Atp5f1a, Brca1, Cox6b1, Cox7b, Cpt1a, Crot, Dhrs4, Ebp, Ebpl, Ech1, Elovl2, Elovl3, Ephx2, Fads2, Gde1, Glrx, Gne, Hadh, Hadhb, Hmgcr, Hsd17b11, Hsd17b4, Hsd17b6, Idh3a, Idh3b, Insr, Lep, Mcf2l, Mogat1, Osbpl3, Pikfyve, Pla2g12a, Pnliprp1, Ppara, Ptgds, Pts, Rdh16, Retsat, Rnf14, Slc25a4, Slc25a5, Slc27a2, Soat2, Sult2b1, Ugt3a2 (PMID 21218783)

Interactions in context:
- 4-(4-(2,4-dioxothiazolidin-5-ylidenemethyl)-2-methoxyphenoxy)-3-trifluoromethylbenzonitrile inhibits the reaction [Dietary Fats results in increased expression of INS1 protein] (PMID 21218783)
